SynGO synapse annotation of Anxa5
GO-CAM causal activity model. Organism: Rattus norvegicus.
Rationale: Fig.4: "Immunoelectron microscopic localization of annexin V in intact rat central nervous tissue" - " Fig.5: "Rat brain synaptosomes immunolabeled with annexin V antibodies" - " Fig.6: "Electron micrographs of purified rat synaptic vesicles" - " Fig.7: "Electron microscopic profiles of purified human annexin V and synaptic vesicles" - "Judging from the immunolabeling using synaptosomal fraction, annexin V is expected to be specifically associated with synaptic vesicles...we found that the result of immunolabeling for annexin V was similar to that for synaptophysin. Immunogold particles indicating annexin V preferentially labeled synaptic vesicles (Fig. 6c). ". Experimental description: - "Rats (Wistar, 200-250 g) anesthetized with chloral hydrate..."
Gene products: Anxa5

Annotated activities:
1. activity of Anxa5 [cell fractionation, electron microscopy, immunodetection assay: PMID 8931014]
   occurs in: synaptic vesicle membrane (part of cerebellum) [PMID 8931014]

2. activity of Anxa5 [cell fractionation, electron microscopy, immunodetection assay: PMID 8931014]
   occurs in: synaptic vesicle membrane (part of spinal cord) [PMID 8931014]

3. activity of Anxa5 [cell fractionation, electron microscopy, immunodetection assay: PMID 8931014]
   occurs in: synaptic vesicle membrane (part of cerebral cortex) [PMID 8931014]